# Leukotriene B4
Organism: Mus musculus

Receptors in cell-cell communication lists:
1. Ltb4r1: listed by MEBOCOST; metabolite receptor
2. Ltb4r2 (Leukotriene B4 receptor 2): listed by MEBOCOST; metabolite receptor
3. Ppara (Peroxisome proliferator-activated receptor alpha): listed by MEBOCOST; metabolite nuclear receptor; PMID 20615454